GTPase-activating protein SAC7
KEGG ortholog K19845
Symbol: SAC7

Pathways:
- MAPK signaling pathway - yeast (map04011)

Genes in model organisms:
- Saccharomyces cerevisiae (budding yeast): SAC7
